# Uncharacterized protein YceO (yceO, b1058, UniProt P64442)

Organism: Escherichia coli K-12 MG1655
General function: response to acidic pH

## Gene Ontology
Function: response to acidic pH